# PDE5A
Type: protein
Organism: Homo sapiens
Identifier: O76074
Protein name: cGMP-specific 3',5'-cyclic phosphodiesterase

Curated causal relations that act on it:
1. RHOBTB1 (Rho-related BTB domain-containing protein 1) destabilizes PDE5A by binding.
  Evidence (PMID 30896450; Homo sapiens, HEK-293 cell): RhoBTB1 augmented the cGMP response to nitric oxide by restraining the activity of phosphodiesterase 5 (PDE5) by acting as a substrate adaptor delivering PDE5 to the Cullin-3 E3 Ring ubiquitin ligase complex for ubiquitination inhibiting PDE5.
2. icariin (chemical) down-regulates PDE5A by chemical inhibition.
  Evidence (Other; Homo sapiens; Selleck)
3. sildenafil (chemical) down-regulates the activity of PDE5A by chemical inhibition.
  Evidence (PMID 10385692; in vitro): Inhibition of cyclic GMP-binding cyclic GMP-specific phosphodiesterase (Type 5) by sildenafil and related compounds.
4. tadalafil (chemical) down-regulates the activity of PDE5A by chemical inhibition.
  Evidence (PMID 21189023; Homo sapiens): All of the final compounds and intermediates synthesized were screened for in vitro tumor cell growth inhibition activity using the human MDA-MB-231 breast tumor cell line and for inhibition of recombinant human PDE5 at a single concentration of 10 μM. For compounds showing >60% inhibition, the IC50 was determined by testing a range of eight concentrations with quadruple replicates per concentration, tadalafil used as a positive control.  Conversely, tadalafil possessed a selectivity index of just 16.6 for PDE5 versus PDE11
5. Cullin 3-RBX1-Skp1 (complex: RBX1, SKP1, CUL3) destabilizes PDE5A by polyubiquitination.
  Evidence (PMID 30896450; Homo sapiens, HEK-293 cell): RhoBTB1 augmented the cGMP response to nitric oxide by restraining the activity of phosphodiesterase 5 (PDE5) by acting as a substrate adaptor delivering PDE5 to the Cullin-3 E3 Ring ubiquitin ligase complex for ubiquitination inhibiting PDE5.